Relations of Homo sapiens ZNF597 in Comparative Toxicogenomics Database, through Pathway Commons
This database curates links between chemicals and genes. Its gene-to-gene pairs are inferred by rule, often only because both genes are linked to the same chemical, so the cited papers may not show a direct effect.

ZNF597 is affected by 17beta-estradiol [PMID 21185374]; 5-aza-2'-deoxycytidine [PMID 23300844]; CGP 52608 [PMID 28238834]; N(alpha)-methyl-L-tryptophan [PMID 31054353]; acrolein [PMID 32699268]; acrylamide [PMID 32763439]; aflatoxin B1 [PMID 27153756]; alpha-pinene [PMID 32699268]; cisplatin [PMID 23300844, 27594783]; doxorubicin [PMID 29803840]; fonofos [PMID 22847954]; methyl methanesulfonate [PMID 23649840]; methylisothiazolinone [PMID 31629900]; ozone [PMID 32699268]; parathion [PMID 22847954]; sodium arsenite [PMID 24570342]; temozolomide [PMID 31758290]; terbufos [PMID 22847954]; valproic acid [PMID 29154799]; volatile organic compound [PMID 32699268].
ZNF597 is in a complex with RORA.